PERCC1 (Homo sapiens): relations recorded in Comparative Toxicogenomics Database

PERCC1 is affected by niclosamide [PMID 36318118].